Organism: Escherichia coli
Category: Protein

Description:
The glycine cleavage system is a polycistronic operon consisting of gcvT, gcvH, and gcvP. This operon irs regulated positively by CRP-cAMP DNA-binding transcriptional dual regulator binding to -145.5 or -313.15, Lrp (Lrp transcriptional dual regulator) binding to -161 or GcvA (GcvA DNA-binding transcriptional dual regulator) binding to -226 or -258 It regulates negatively through GcvA (GcvA DNA-binding transcriptional dual regulator) binding to -44, -66, -226 or -258, or PurR-Hypoxanthine DNA-binding transcriptional repressor binding to 7.5

Steps:
1. CRP-cAMP DNA-binding transcriptional dual regulator (crp) => CRP-cAMP DNA-binding transcriptional dual regulator (crp) (the change is not specified)
2. RNA polymerase sigma 70 (rpoC, rpoB, rpoA, rpoD) => RNA polymerase sigma 70 (rpoC, rpoB, rpoA, rpoD) (the change is not specified)
3. RNA polymerase sigma 70 (rpoC, rpoB, rpoA, rpoD) => Promoter + RNA polymerase sigma 70 (rpoC, rpoB, rpoA, rpoD)

Proteins:
DNA-directed RNA polymerase subunit beta (rpoB, P0A8V2); DNA-directed RNA polymerase subunit beta' (rpoC, P0A8T7); cAMP-activated global transcriptional regulator CRP (crp, P0ACJ8); RNA polymerase, sigma 70 (sigma D) factor (rpoD, P00579); DNA-directed RNA polymerase subunit alpha (rpoA, P0A7Z4)

Pathway: Operon: Glycine Cleavage System II (SMP0002215, PW002283)